RHEA:62740: (S)-3-(indol-3-ylmethyl)-6,7,8,8a-tetrahydropyrrolo[1,2-a]pyrazin-1-one + A + H(+) = 1-hydroxy-3-(indol-3-ylmethyl)-6H,7H,8H-5lambda(5)-pyrrolo[1,2-a]pyrazine + AH2

Left side:
- (S)-3-(indol-3-ylmethyl)-6,7,8,8a-tetrahydropyrrolo[1,2-a]pyrazin-1-one: CHEBI:145652; formula C16H17N3O, charge 0; SMILES O=C1NC(Cc2c[nH]c3ccccc23)=CN2CCC[C@@H]12
- A [hydrogen acceptor]: CHEBI:13193; formula R, charge 0; SMILES *
- H(+) [hydron]: CHEBI:15378; formula H, charge 1; SMILES [H+]
Right side:
- 1-hydroxy-3-(indol-3-ylmethyl)-6H,7H,8H-5lambda(5)-pyrrolo[1,2-a]pyrazine [1-hydroxy-3-(indol-3-ylmethyl)-6H,7H,8H-5λ5-pyrrolo[1,2-a]pyrazin-5-ylium]: CHEBI:145928; formula C16H16N3O, charge 1; SMILES Oc1nc(Cc2c[nH]c3ccccc23)c[n+]2c1CCC2
- AH2 [hydrogen donor]: CHEBI:17499; formula H2R, charge 0; SMILES [H]*[H]
Reaction SMILES (left to right): O=C1NC(CC2=CNC3=C2C=CC=C3)=CN2CCC[C@@H]12.*.[H+]>>OC1=C2CCC[N+]2=CC(CC2=CNC3=C2C=CC=C3)=N1.[H]*[H]
Status: approved, chemically balanced.
Comment: This reaction can occur spontaneously.

Literature: PMID:31548667
